Reactions of a pathway with the enzymes measured for them
1. ATP + Coenzyme A + 2-Furoate <-> Diphosphate + AMP + 2-Furoyl-CoA
2. H2O + Acceptor + 2-Furoyl-CoA <-> Reduced acceptor + S-(5-Hydroxy-2-furoyl)-CoA

Pathway: Furfural degradation (SABIO-RK).